Synthetic pathway to compounds 22–28
Microwave-Assisted Synthesis, Structural Characterization and Assessment of the Antibacterial Activity of Some New Aminopyridine, Pyrrolidine, Piperidine and Morpholine Acetamides. Abdulmajeed S. H. Alsamarrai, et al. Molecules. 2021 Feb;26(3):533. PMC7864198, SF1
